Grn: innate immunity interactions
Curated in InnateDB. Organism: Mus musculus.

- Pro-Grn physically associates with Tnfrsf1a (Tnfr1) (physical association). coimmunoprecipitation, epithelial cell, chondrocyte, PMID 24703938
- Pro-Grn physically associates with Tnfrsf1b (Tnfr2) (physical association). coimmunoprecipitation, epithelial cell, chondrocyte, PMID 24703938